Aclacinomycin S (cpd19898) in ModelSEED biochemistry

formula C36H46NO13, charge 1, mass 699.0; SMILES CC[C@@]1(O)C[C@H](O[C@H]2C[C@H]([NH+](C)C)[C@H](O[C@H]3C[C@H](O)[C@H](O)[C@H](C)O3)[C@H](C)O2)c2c(cc3c(c2O)C(=O)c2c(O)cccc2C3=O)[C@H]1C(=O)OC; InChIKey DNZPQXXGAMXDHH-FCNQEGBTSA-O

Synonyms: (1R,2R,4S)-2-ethyl-2,7-dihydroxy-1-(methoxycarbonyl)-6,11-dioxo-4-{[2,3,6-trideoxy-4-O-(2,6-dideoxy-alpha-L-lyxo-hexopyranosyl)-3-(dimethylazaniumyl)-alpha-L-lyxo-hexopyranosyl]oxy}-1,2,3,4,6,11-hexahydrotetracen-5-olate; 2-deoxy-fucosyl-rhodosaminyl-aklavinone; L-2-Deoxyfucosyl-L-rhodosaminyl-aklavinone

KEGG C18635; MetaCyc CPD-15765; ChEBI 78303

Formed in:
- Aclacinomycin T + dTDP-L-2-deoxyfucose <=> H+ + dTDP + Aclacinomycin S (rxn16173, EC 2.4.1.-, 2.4.1.327)
- Aclacinomycin N => Aclacinomycin S (rxn16174)
Consumed in:
- dTDP-beta-L-rhodinose + Aclacinomycin S <=> H+ + dTDP + Aclacinomycin N (rxn46578)
- Aclacinomycin S + dTDP-L-2-deoxyfucose <=> H+ + dTDP + 2-deoxy-alpha-L-fucosylaclacinomycin S (rxn51416)